Protein: RNF2 (ring finger protein 2)
Species: Homo sapiens
Database: PhosphoSitePlus regulatory sites
Protein type: EC 6.3.2.-; EC 6.3.2.19; Ligase; UBIQUITIN LIGASE; Ubiquitin conjugating system; Ubiquitin ligase
UniProt: Q99496

Modified sites with a known effect (1):
- S41 phosphorylation: DGLEIVVsPRSLHSE | process: transcription, altered | PMID 19405034
